Caption: Each rectangle represents a snapshot of the state of a VPC. Time flows from top to bottom and the changes in values of components represent the evolvement of simulation. Both simulations are according to the mutation lin-12(gf);lin-15(o). Both simulations start with lin-12 activated (according to lin-12(gf) mutation), and let-23 activated (according to lin-15(o), no inhibition from hyp-7).(A) lin-12 activates lst. Activation of let-23 inhibits lin-12; however, activation of lst prevents activation of sem-5. EGFR is counteracted and the cell assumes a 2° fate (red).(B) Inhibition of let-23 on lst prevents lst activation. The EGFR pathway is fully activated and the cell assumes a 1° fate (blue).
Paper: Predictive Modeling of Signaling Crosstalk during C. elegans Vulval Development. Jasmin Fisher, et al. PLoS Comput Biol. 2007 May;3(5):e92. PMC1868774, F5
Pathway figure: Predictive Modeling of Signaling Crosstalk during C. elegans Vulval Development
